Pathway: thiamine diphosphate biosynthesis
Organism: Thermus thermophilus (strain ATCC 27634 / DSM 579 / HB8)

Class: Cofactor biosynthesis

Member: Phosphomethylpyrimidine synthase, gene thiC (TTHA0678), UniProt Q5SKG5, EC 4.1.99.17
  5-amino-1-(5-phospho-beta-D-ribosyl)imidazole + S-adenosyl-L-methionine = 4-amino-2-methyl-5-(phosphooxymethyl)pyrimidine + CO + 5'-deoxyadenosine + formate + L-methionine + 3 H(+) [RHEA:24840]
  Cofactors: [4Fe-4S] cluster
  Function: Catalyzes the synthesis of the hydroxymethylpyrimidine phosphate (HMP-P) moiety of thiamine from aminoimidazole ribotide (AIR) in a radical S-adenosyl-L-methionine (SAM)-dependent reaction.
  Evidence for the pathway: by sequence model
Member: Thiazole synthase, gene thiG (TTHA0676), UniProt Q5SKG7, EC 2.8.1.10
  [ThiS sulfur-carrier protein]-C-terminal-Gly-aminoethanethioate + 2-iminoacetate + 1-deoxy-D-xylulose 5-phosphate = [ThiS sulfur-carrier protein]-C-terminal Gly-Gly + 2-[(2R,5Z)-2-carboxy-4-methylthiazol-5(2H)-ylidene]ethyl phosphate + 2 H2O + H(+) [RHEA:26297]
  Location: Cytoplasm
  Function: Catalyzes the rearrangement of 1-deoxy-D-xylulose 5-phosphate (DXP) to produce the thiazole phosphate moiety of thiamine. Sulfur is provided by the thiocarboxylate moiety of the carrier protein ThiS. In vitro, sulfur can be provided by H(2)S.
  Evidence for the pathway: by sequence model
Member: Probable tRNA sulfurtransferase, gene thiI (TTHA1796), UniProt Q5SHD4, EC 2.8.1.4
  [ThiI sulfur-carrier protein]-S-sulfanyl-L-cysteine + a uridine in tRNA + 2 reduced [2Fe-2S]-[ferredoxin] + ATP + H(+) = [ThiI sulfur-carrier protein]-L-cysteine + a 4-thiouridine in tRNA + 2 oxidized [2Fe-2S]-[ferredoxin] + AMP + diphosphate [RHEA:24176]
  [ThiS sulfur-carrier protein]-C-terminal Gly-Gly-AMP + S-sulfanyl-L-cysteinyl-[cysteine desulfurase] + AH2 = [ThiS sulfur-carrier protein]-C-terminal-Gly-aminoethanethioate + L-cysteinyl-[cysteine desulfurase] + A + AMP + 2 H(+) [RHEA:43340]
  Location: Cytoplasm
  Evidence for the pathway: by sequence model

Sub-pathway: thiamine phosphate from 4-amino-2-methyl-5-diphosphomethylpyrimidine and 4-methyl-5-(2-phosphoethyl)-thiazole
Step 1 of 1: Thiamine-phosphate synthase, gene thiE (TTHA0674), UniProt Q5SKG9, EC 2.5.1.3
  2-[(2R,5Z)-2-carboxy-4-methylthiazol-5(2H)-ylidene]ethyl phosphate + 4-amino-2-methyl-5-(diphosphooxymethyl)pyrimidine + 2 H(+) = thiamine phosphate + CO2 + diphosphate [RHEA:47844]
  2-(2-carboxy-4-methylthiazol-5-yl)ethyl phosphate + 4-amino-2-methyl-5-(diphosphooxymethyl)pyrimidine + 2 H(+) = thiamine phosphate + CO2 + diphosphate [RHEA:47848]
  4-methyl-5-(2-phosphooxyethyl)-thiazole + 4-amino-2-methyl-5-(diphosphooxymethyl)pyrimidine + H(+) = thiamine phosphate + diphosphate [RHEA:22328]
  Cofactors: Mg(2+)
  Evidence for the pathway: by sequence model
